Organism: Salmonella schwarzengrund (strain CVM19633)

Sub-pathway: D-glycerate from galactarate
Step 2 of 3: 5-keto-4-deoxy-D-glucarate aldolase, gene garL (SeSA_A3442), UniProt B4TVY2, EC 4.1.2.20
  5-dehydro-4-deoxy-D-glucarate = 2-hydroxy-3-oxopropanoate + pyruvate [RHEA:27726]
  2-dehydro-3-deoxy-D-glucarate = 2-hydroxy-3-oxopropanoate + pyruvate [RHEA:10268]
  Cofactors: Mg(2+)
  Evidence for the pathway: by sequence model

Pathway: galactarate degradation (carbohydrate acid metabolism) in Salmonella schwarzengrund (strain CVM19633).
